# References for The Putative Channel Forming 2 TMSs MamC (MamC) Family (TC 9.B.90)

Nudelman, H., T. Perez Gonzalez, S. Kolushiva, M. Widdrat, V. Reichel, A. Peigneux, G. Davidov, R. Bitton, D. Faivre, C. Jimenez-Lopez, and R. Zarivach. (2018). The importance of the helical structure of a MamC-derived magnetite-interacting peptide for its function in magnetite formation. Acta Crystallogr D Struct Biol 74: 10-20.
Scheffel, A., A. Gärdes, K. Grünberg, G. Wanner, and D. Schüler. (2008). The major magnetosome proteins MamGFDC are not essential for magnetite biomineralization in Magnetospirillum gryphiswaldense but regulate the size of magnetosome crystals. J. Bacteriol. 190: 377-386.